Relations of Homo sapiens PCDHGA1 in Comparative Toxicogenomics Database, through Pathway Commons
Gene-to-gene relations here were derived automatically, often by joining two papers through a shared chemical. They need not mean that one gene acts on the other.

PCDHGA1 has its state changed by CXCL8 [PMID 25435355, 28238931]; HSPA1A [PMID 25435355, 31730894].
PCDHGA1 is affected by 4,4'-sulfonyldiphenol [PMID 31601247, 31683443]; Licochalcone B [PMID 33647349]; N(alpha)-methyl-L-tryptophan [PMID 31054353]; aflatoxin B1 [PMID 27153756]; benzo[a]pyrene [PMID 25435355, 27901495]; bisphenol A [PMID 31601247]; bisphenol F [PMID 31601247]; cocaine [PMID 18000554]; doxorubicin [PMID 29803840]; fulvestrant [PMID 31601247]; progesterone [PMID 18070364]; valproic acid [PMID 29154799].